HB3 (cpd25817) in ModelSEED biochemistry

formula C26H31O5, charge -1, mass 424.0; SMILES COc1c([O-])c(C=O)c2c(c1C(C)C)C(=O)C1(C)CC(CCC=C(C)C)=CCC1C2=O; InChIKey YAHBSDIPFPMSAO-UHFFFAOYSA-M

Synonyms: heliocide B3

MetaCyc CPD-9747

Formed in:
- Myrcene + hemigossypolone-6-methyl ether <=> 3 H+ + HB3 (rxn25427)
- Myrcene + Acceptor + hemigossypolone-6-methyl ether <=> HB3 + Donor-H2 (rxn46647)